Reaction: UDP (MNXM1102128) + Lactosyl-Ceramides (MNXM527861) = UDP-alpha-D-galactose (MNXM1104754) + Glucocerebroside (MNXM728861)
Not balanced or not checked.
Compounds:
- UDP (MNXM1102128; chebi:58223), C9H11N2O12P2, charge -3, SMILES O=C1C=CN([C@@H]2O[C@H](COP(=O)([O-])OP(=O)([O-])[O-])[C@@H](O)[C@H]2O)C(=O)N1
- Lactosyl-Ceramides (MNXM527861; seedM:cpd27394), C31H56NO13*, charge 0, SMILES [*]C(=O)N[C@@H](CO[C@@H]1O[C@H](CO)[C@@H](O[C@@H]2O[C@H](CO)[C@H](O)[C@H](O)[C@H]2O)[C@H](O)[C@H]1O)[C@H](O)/C=C/CCCCCCCCCCCCC
- UDP-alpha-D-galactose (MNXM1104754; chebi:66914), C15H22N2O17P2, charge -2, SMILES O=C1C=CN([C@@H]2O[C@H](COP(=O)([O-])OP(=O)([O-])O[C@H]3O[C@H](CO)[C@H](O)[C@H](O)[C@H]3O)[C@@H](O)[C@H]2O)C(=O)N1
- Glucocerebroside (MNXM728861; seedM:cpd00878), C25H46NO8*, charge 0, SMILES [*]C(=O)N[C@@H](CO[C@@H]1O[C@H](CO)[C@@H](O)[C@H](O)[C@H]1O)[C@H](O)/C=C/CCCCCCCCCCCCC

The same reaction in each source database:
- ModelSEED: Glucocerebroside + UDP-D-galactopyranose = UDP + Lactosyl-Ceramides

Names: glucosylceramide beta-1,4-galactosyltransferase
EC numbers: 2.4.1.274 (glucosylceramide beta-1,4-galactosyltransferase)
Source identifiers: ModelSEED rxn44259
MetaNetX MNXR185630
